Ortholog: 5'-3' exonuclease
KEGG ortholog K23786
Symbol: exoA
EC: 3.1.11.-

Functional classification
* KEGG Orthology (KO) > Brite Hierarchies > Protein families: genetic information processing > DNA replication proteins
* DNA replication proteins > Prokaryotic type > DNA Replication Elongation Factors > Elongation factors (bacterial) > Other elongation factors

Genes in model organisms
* Bacillus subtilis subsp. subtilis 168: exoA

Cross-references
* COG: COG0258

References
* Fukushima S et al. Reassessment of the in vivo functions of DNA polymerase I and RNase H in bacterial cell growth. J Bacteriol 189:8575-83 (2007) doi:10.1128/JB.00653-07
